demethylmenaquinol-9 biosynthesis (MetaCyc pathway)

1 reaction in ModelSEED biochemistry, ordered through shared intermediates.

1. H+ + Solanesyl diphosphate + 1-4-Dihydroxy-2-naphthoate => CO2 + PPi + DMKH2-9
  RXN-9204.c, rxn21345; EC 2.5.1.74

Classes: Demethylmenaquinol Biosynthesis; Menaquinol Biosynthesis; Quinol and Quinone Biosynthesis; Cofactor, Prosthetic Group, Electron Carrier, and Vitamin Biosynthesis

Contained in: superpathway of demethylmenaquinol-9 biosynthesis; superpathway of menaquinol-9 biosynthesis